Glycerophospholipid metabolism in Zymomonas mobilis
Subsystem of Zymomonas mobilis ZM4 (BioModels BIOMD0000001088), a genome-scale metabolic model of Zymomonas mobilis. It holds 4 reactions and 2 genes.
The model assigns no subsystems; reactions are grouped by the KEGG pathway of their KEGG reaction, so a group may be only a fragment of its pathway.

1. glycerophosphoryl diester phosphodiesterase (R01030), EC 3.1.4.46
   H2O;Water + sn-Glycero-3-phosphocholine; Glycerophosphocholine → H+;Hydron + sn-Glycerol 3-phosphate; Glycerophosphoric acid; D-Glycerol 1-phosphate + Choline; Bilineurine  (cytoplasm)
   Genes: Q5NR60 [ZMO0170]

2. glycerol-3-phosphate dehydrogenase (NAD(P)+) (R00844), EC 1.1.1.94
   NADPH; TPNH; Reduced nicotinamide adenine dinucleotide phosphate + H+;Hydron + Glycerone phosphate; Dihydroxyacetone phosphate; 3-Hydroxy-2-oxopropyl phosphate ⇌ NADP+; NADP; Nicotinamide adenine dinucleotide phosphate; beta-Nicotinamide adenine dinucleotide phosphate; TPN; Triphosphopyridine nucleotide; beta-NADP+ + sn-Glycerol 3-phosphate; Glycerophosphoric acid; D-Glycerol 1-phosphate  (cytoplasm)
   Genes: Q5NL81 [ZMO1905]

3. glycerol-3-phosphate dehydrogenase (NAD(P)+) (R00842), EC 1.1.1.94
   NAD+; NAD; Nicotinamide adenine dinucleotide; DPN; Diphosphopyridine nucleotide; Nadide; beta-NAD+ + sn-Glycerol 3-phosphate; Glycerophosphoric acid; D-Glycerol 1-phosphate ⇌ NADH; DPNH; Reduced nicotinamide adenine dinucleotide + H+;Hydron + Glycerone phosphate; Dihydroxyacetone phosphate; 3-Hydroxy-2-oxopropyl phosphate  (cytoplasm)
   Genes: Q5NL81 [ZMO1905]

4. glycerophosphoryl diester phosphodiesterase (R01470), EC 3.1.4.46
   H2O;Water + sn-Glycero-3-phosphoethanolamine; Glycerophosphoethanolamine → H+;Hydron + sn-Glycerol 3-phosphate; Glycerophosphoric acid; D-Glycerol 1-phosphate + Ethanolamine; Aminoethanol; 2-Hydroxyethylamine  (cytoplasm)
   Genes: Q5NR60 [ZMO0170]

Genes: Q5NL81, Q5NR60